# L-lactate dehydrogenase A-like 6B (gene LDHAL6B, UniProt Q9BYZ2, HMDBP03581, locus 15q22.2)

Organism: Homo sapiens
EC: 1.1.1.27
General function: Involved in oxidoreductase activity, acting on the CH-OH group of donors, NAD or NADP as acceptor
Domains: Ldh_1_C (PF02866), Ldh_1_N (PF00056)

## Reactions
reaction R00703 (experimental data)
reaction R01000 (experimental data)
reaction R03104 (experimental data)

## Pathways
Cysteine and methionine metabolism (map00270); Glycolysis / Gluconeogenesis (map00010); Malonic Aciduria (SMP00198); Malonyl-coa decarboxylase deficiency (SMP00502); Methylmalonic Aciduria Due to Cobalamin-Related Disorders (SMP00201); Propanoate metabolism (map00640); Propanoate metabolism (map00640); pyruvate fermentation to lactate; Pyruvate metabolism (map00620)

## Associated metabolites
L-Lactic acid; NAD; Pyruvic acid; NADH; Hydrogen Ion; 2-Hydroxybutyric acid; 2-Ketobutyric acid; 3-Mercaptolactic acid; 3-Mercaptopyruvic acid

## Gene Ontology
Biological process: cellular carbohydrate metabolic process; glycolysis
Cellular component: cytoplasm
Component: cytoplasm; intracellular part; cell part
Function: oxidoreductase activity, acting on ch-oh group of donors; oxidoreductase activity, acting on the ch-oh group of donors, nad or nadp as acceptor; lactate dehydrogenase activity; l-lactate dehydrogenase activity; catalytic activity; oxidoreductase activity; binding
Molecular function: L-lactate dehydrogenase activity; nucleotide binding
Process: glycolysis; glucose catabolic process; oxidation reduction; glucose metabolic process; hexose metabolic process; monosaccharide metabolic process; alcohol metabolic process; small molecule metabolic process; cellular carbohydrate metabolic process; carbohydrate metabolic process; primary metabolic process; metabolic process

## References
PMID 14702039, PMID 15489334